Organism: Escherichia coli K-12 MG1655
General function: transcription, DNA-templated
Specific function: Important for biofilm formation. Represses expression of McbA by binding to its promoter region, which prevents colanic acid overproduction and mucoidy.

## Gene Ontology
Function: DNA binding; negative regulation of transcription, DNA-templated; sequence-specific DNA binding transcription factor activity; transcription, DNA-templated

Protein: HTH-type transcriptional regulator McbR (mcbR, b1450, UniProt P76114)